# Pcdhb22
Organism: Mus musculus

Ligands in cell-cell communication lists:
- Pcdhb22: listed by CellChatDB v2, ConnectomeDB2025; PCDH signalling; cell-cell contact; PMID 35253643, 32694982, 25171406